# ITGB7
Organism: Homo sapiens
Protein name: Integrin beta-7

Ligands in cell-cell communication lists:
1. CDH1 (Cadherin-1): listed by CellTalkDB, ConnectomeDB2025, EMBRACE (via LIANA), HPMR (via LIANA), LRdb, NicheNet v1, NicheNet v2, OmniPath ligrecextra, Ramilowski 2015, connectomeDB2020, iTALK; plasma membrane ligand; literature supported; stimulation; PMID 7969453, 10837471, 9425167
2. VCAM1 (Vascular cell adhesion protein 1): listed by CellTalkDB, Cellinker (via LIANA), ConnectomeDB2025, EMBRACE (via LIANA), LRdb, NicheNet v1, NicheNet v2, OmniPath ligrecextra, Ramilowski 2015, connectomeDB2020, iTALK; secreted ligand; literature supported; PMID 12682249, 29789438, 7687523
3. ADAM2 (Disintegrin and metalloproteinase domain-containing protein 2): listed by CellTalkDB, Cellinker (via LIANA), ConnectomeDB2025, LIANA consensus, LRdb, NicheNet v2, OmniPath ligrecextra, Ramilowski 2015, connectomeDB2020, iTALK; plasma membrane ligand; inferred from the human pair; literature supported; PMID 21060781
4. FN1 (Fibronectin): listed by CellTalkDB, ConnectomeDB2025, EMBRACE (via LIANA), LRdb, NicheNet v1, NicheNet v2, OmniPath ligrecextra, Ramilowski 2015, connectomeDB2020, iTALK; secreted ligand; inferred from the human pair; literature supported; stimulation; PMID 1372909
5. MADCAM1 (Mucosal addressin cell adhesion molecule 1): listed by CellTalkDB, ConnectomeDB2025, HPMR (via LIANA), LRdb, NicheNet v1, NicheNet v2, OmniPath ligrecextra, Ramilowski 2015, connectomeDB2020, iTALK; plasma membrane ligand; literature supported; stimulation; PMID 8600538, 9233649, 29789438, 15958805, 7687523, 12100519
6. ADAM7 (Disintegrin and metalloproteinase domain-containing protein 7): listed by ConnectomeDB2025, LIANA consensus, NicheNet v2, connectomeDB2020; plasma membrane ligand; PMID 15504110
7. Calcium: listed by MetaLinksDB; metabolite binding; score 800
8. D-Mannose: listed by MetaLinksDB; metabolite binding; score 800
9. Glutathione: listed by MetaLinksDB; metabolite binding; score 800
10. Glycerol: listed by MetaLinksDB; metabolite binding; score 800
11. ITGA4 (Integrin alpha-4): listed by NicheNet v1; predicted
12. L1CAM (Neural cell adhesion molecule L1): listed by NicheNet v2